MNXR192442: Fatty Acid Beta Oxidation (C14:2->C12:2), Mitochondrial

Reaction: NADH + acetyl-CoA + FADH2 + (3Z,6Z)-dodecadienoyl-CoA + 3 H(+) = cis,cis-tetradeca-5,8-dienoyl-CoA + FAD + CoA + NAD(+) + H2O
Mass and charge balanced.
Compounds:
- NADH (MNXM10; chebi:57945), C21H27N7O14P2, charge -2, SMILES NC(=O)C1=CN([C@@H]2O[C@H](COP(=O)([O-])OP(=O)([O-])OC[C@H]3O[C@@H](N4C=NC5=C4N=CN=C5N)[C@H](O)[C@@H]3O)[C@@H](O)[C@H]2O)C=CC1
- acetyl-CoA (MNXM1104266; chebi:57288), C23H34N7O17P3S, charge -4, SMILES CC(=O)SCCNC(=O)CCNC(=O)[C@H](O)C(C)(C)COP(=O)([O-])OP(=O)([O-])OC[C@H]1O[C@@H](N2C=NC3=C2N=CN=C3N)[C@H](O)[C@@H]1OP(=O)([O-])[O-]
- FADH2 (MNXM1105762; chebi:58307), C27H33N9O15P2, charge -2, SMILES CC1=CC2=C(C=C1C)N(C[C@H](O)[C@H](O)[C@H](O)COP(=O)([O-])OP(=O)([O-])OC[C@H]1O[C@@H](N3C=NC4=C3N=CN=C4N)[C@H](O)[C@@H]1O)C1=C(N2)C(=O)NC(=O)N1
- (3Z,6Z)-dodecadienoyl-CoA (MNXM1106027; chebi:28002), C33H54N7O17P3S, charge 0, SMILES CCCCC/C=C\C/C=C\CC(=O)SCCNC(=O)CCNC(=O)[C@H](O)C(C)(C)COP(=O)(O)OP(=O)(O)OC[C@H]1O[C@@H](N2C=NC3=C2N=CN=C3N)[C@H](O)[C@@H]1OP(=O)(O)O
- H(+) (MNXM1; mnx:PROTON), H, charge 1, SMILES [H+]
- cis,cis-tetradeca-5,8-dienoyl-CoA (MNXM1364054; chebi:70713), C35H58N7O17P3S, charge 0, SMILES CCCCC/C=C\C/C=C\CCCC(=O)SCCNC(=O)CCNC(=O)[C@H](O)C(C)(C)COP(=O)(O)OP(=O)(O)OC[C@H]1O[C@@H](N2C=NC3=C2N=CN=C3N)[C@H](O)[C@@H]1OP(=O)(O)O
- FAD (MNXM1364149; chebi:57692), C27H33N9O15P2, charge 0, SMILES CC1=CC2=C(C=C1C)N(C[C@H](O)[C@H](O)[C@H](O)COP(=O)(O)OP(=O)(O)OC[C@H]1O[C@@H](N3C=NC4=C3N=CN=C4N)[C@H](O)[C@@H]1O)C1=NC(=O)NC(=O)C1=N2
- CoA (MNXM727276; chebi:57287), C21H32N7O16P3S, charge -4, SMILES CC(C)(COP(=O)([O-])OP(=O)([O-])OC[C@H]1O[C@@H](N2C=NC3=C2N=CN=C3N)[C@H](O)[C@@H]1OP(=O)([O-])[O-])[C@@H](O)C(=O)NCCC(=O)NCCS
- NAD(+) (MNXM8; chebi:57540), C21H26N7O14P2, charge -1, SMILES NC(=O)C1=CC=C[N+]([C@@H]2O[C@H](COP(=O)([O-])OP(=O)([O-])OC[C@H]3O[C@@H](N4C=NC5=C4N=CN=C5N)[C@H](O)[C@@H]3O)[C@@H](O)[C@H]2O)=C1
- H2O (WATER; mnx:WATER), H2O, charge 0, SMILES [H]O[H]

The same reaction in each source database:
- BiGG FAOXC142C122m (Fatty Acid Beta Oxidation (C14:2->C12:2), Mitochondrial): Acetyl-CoA + Flavin adenine dinucleotide reduced + H+ + Nicotinamide adenine dinucleotide - reduced + 3,6-Dodecadienoyl Coenzyme A = Coenzyme A + Flavin adenine dinucleotide oxidized + H2O H2O + Nicotinamide adenine dinucleotide + 5,8-Tetradecadienoyl Coenzyme A
- VMH FAOXC142C122m: Water + Nicotinamide adenine dinucleotide + Coenzyme A + Flavin adenine dinucleotide oxidized + 5,8-tetradecadienoylcoa => h + Nicotinamide adenine dinucleotide - reduced + Acetyl-CoA + Flavin adenine dinucleotide reduced + 3,6-dodecadienoylcoa
